# CD97
Organism: Homo sapiens

Ligands in cell-cell communication lists:
- CD55 (Complement decay-accelerating factor): listed by Ramilowski 2015, iTALK; literature supported